# L-galactono-1,5-lactone lactonohydrolase
KEGG reaction R12155

Equation
L-Galactono-1,5-lactone + H2O <=> L-Galactonate

Compounds
  H2O (C00001, H2O)
  L-Galactonate (C15930, C6H12O7)
  L-Galactono-1,5-lactone (C21955, C6H10O6)

Substrate-product pairs
  L-Galactonate / L-Galactono-1,5-lactone (RC00537)

Pathways
  Ascorbate and aldarate metabolism (map00053)
  Metabolic pathways (map01100)

Enzymes
  (EC 3.1.1.-)

Orthologs
  L-galactono-1,5-lactonase (lgaB, K23004)
